A KEGG ortholog group

Reactions catalysed
- Germacra-1(10),4,11(13)-trien-12-ol + 2 [Reduced NADPH---hemoprotein reductase] + 2 Oxygen <=> Germacrene A acid + 2 [Oxidized NADPH---hemoprotein reductase] + 3 H2O (R09548)
- (+)-Germacrene A + [Reduced NADPH---hemoprotein reductase] + Oxygen <=> Germacra-1(10),4,11(13)-trien-12-ol + [Oxidized NADPH---hemoprotein reductase] + H2O (R09549)

Pathways
- Sesquiterpenoid and triterpenoid biosynthesis (map00909)
- Biosynthesis of secondary metabolites (map01110)

Functional classification
- Enzymes > 1. Oxidoreductases > 1.14  Acting on paired donors, with incorporation or reduction of molecular oxygen > 1.14.14  With reduced flavin or flavoprotein as one donor, and incorporation of one atom of oxygen into the other donor > 1.14.14.95  germacrene A hydroxylase

This ortholog is germacrene A oxidase.
KEGG ortholog K15800
Symbol: GAO
EC: 1.14.14.95

Cross-references
- GO: 0102260

References
- Nguyen DT et al. Biochemical conservation and evolution of germacrene A oxidase in asteraceae. J Biol Chem 285:16588-98 (2010) doi:10.1074/jbc.M110.111757
